OR52B4 (Homo sapiens): relations recorded in Comparative Toxicogenomics Database
This database curates links between chemicals and genes. Its gene-to-gene pairs are inferred by rule, often only because both genes are linked to the same chemical, so the cited papers may not show a direct effect.

OR52B4 is affected by CGP 52608 [PMID 28238834]; benzo[a]pyrene [PMID 27901495]; cadmium atom [PMID 35301059]; disodium selenite [PMID 18175754].
OR52B4 is in a complex with RORA.